Possible Homo sapiens genes, matched automatically to the figure's text: DGCR8, DROSHA, FBXW7, DICER1, SCPEP1

Caption: The biogenesis and function of microRNAs (miRNAs). MiRNAs are initially transcribed by RNA polymerase II or III as pri-miRNAs, which are processed into pre-miRNAs in the nucleus by Drosha-DGCR8. Precursor miRNAs (pre-miRNAs) can also be generated via the mirtron pathway. The products of pri-miRNA cleavage, the pre-miRNAs, are exported to the cytoplasm through exportin-5 and then cleaved in a complex comprising Dicer and transactivating response RNA-binding protein (TRBP) or adenosine deaminase acting on RNA 1 (ADAR1). The functional strand of a mature miRNA is incorporated into the RNA-induced silencing complex (RISC), which contains GW182 and AGO proteins. As a part of this complex, the mature miRNA modulates gene expression by binding to partially complementary sequences in the 3'UTRs or 5'UTRs of target mRNAs, leading to mRNA degradation, translational inhibition, or transcriptional activation.
Paper: The Roles of MicroRNAs in Breast Cancer. Ryou-u Takahashi, et al. Cancers (Basel). 2015 Jun;7(2):598-616. PMC4491673, F1
Pathway figure: The biogenesis and function of microRNAs (miRNAs)
